Text mining of the figure suggests these Homo sapiens genes: HMOX1, KEAP1, CD4, NFE2L2, CEBPA, CD8A, PPARG, IL2RA, IL2, NR3C1, JUN, FOS, SIRT1, F3, MAPK3, CREB1, TP53, PTGS2, F2, GRB2, SERPINC1, IFNA1, F8, IRS1, BCL2L1, IFNAR2, JAK1, INS, PIK3R1, AKT1, CYCS, BCL2, IFNB1, CASP3, STAT1, NOS3, CASP9, ADAMTS13, ALB, KNG1, GAPDH, KLK4, PLG, BDNF, SERPINE1, BTK, TLR4, MYD88, TLR7, PLAT, NTRK2, NGF, PMVK, IL18, IL10, IL1B, CXCL8, IL4, CCL3, CCL2, MVD, MVK, CCL5, NFKBIA, CXCL10, PF4, GGPS1, FDPS, HMGCR, IL17A, CSF2, TNF, FDFT1, IL6, SQLE, LSS, TGFB1, IL6R, OAS2, CSF3, MMP9, MX1, ISG15, OAS1, VEGFA, FGF2

Caption: The merged network of the COVID-19 network from STRING: disease query using the StringApp (http://apps.cytoscape.org/apps/stringapp) in Cytoscape 3.9.0 (http://www.cytoscape.org) and the Panax ginseng network from STRING: PubMed query showing the possible target proteins of Panax ginseng against COVID-19. The network contains 89 nodes and 109 edges when set to a confidence of 0.990.
Paper: COVID-19 and Panax ginseng: Targeting platelet aggregation, thrombosis and the coagulation pathway. Yuan Yee Lee, et al. J Ginseng Res. 2022 Mar;46(2):175-182. PMC8767971, F1
Pathway figure: COVID-19 and Panax ginseng: Targeting platelet aggregation, thrombosis and the coagulation pathway
